(S)-3-Hydroxy-3-methyl-glutaryl-CoA = 3-Methyl-glutaconyl-CoA + H2O ( Valine,Leucine and Isoleucine degradation )
Source: INOH, through Pathway Commons. Organism: Homo sapiens.
Genes (1): AUH
Small molecules (2): (3S)-3-hydroxy-3-methylglutaryl-CoA; trans-3-methylglutaconyl-CoA
The pairs below are inferred automatically from reactions and complexes. Any citations are for those, not for the pair itself. Where INOH names a whole class, such as kinases, every member is listed, tested or not.

Relations between its molecules:
(3S)-3-hydroxy-3-methylglutaryl-CoA is consumed under control of AUH [PMID 3082934, 12434311].
trans-3-methylglutaconyl-CoA is consumed under control of AUH [PMID 3082934, 11738050, 12434311].
(3S)-3-hydroxy-3-methylglutaryl-CoA is used to produce trans-3-methylglutaconyl-CoA.
trans-3-methylglutaconyl-CoA is used to produce (3S)-3-hydroxy-3-methylglutaryl-CoA.
AUH controls production of (3S)-3-hydroxy-3-methylglutaryl-CoA [PMID 3082934, 12434311]; trans-3-methylglutaconyl-CoA.